EC 3.2.1.84: glucan 1,3-alpha-glucosidase

Other names: exo-1,3-alpha-glucanase
Class: Hydrolases (EC 3.-.-.-) > Glycosylases (EC 3.2.-.-) > Glycosidases, i.e. enzymes hydrolyzing O- and S-glycosyl compounds (EC 3.2.1.-)
Reaction catalysed:
- Hydrolysis of terminal (1->3)-alpha-D-glucosidic links in (1->3)-alpha-D-glucans
Comments:
- Does not act on nigeran.
Pathways recorded on its proteins:
- Glycan metabolism; N-glycan metabolism (1)

Swiss-Prot proteins (1 in 1 organisms):
- Arabidopsis thaliana (Mouse-ear cress): PSL5 (Q9FN05)
